T-box(Thr) regulon
Streptococcus sanguinis SK36, RegPrecise 3

Biological process: Amino acid metabolism
Effector: Thr-tRNA
Regulator family: RF00230
Regulog: T-box(Thr) - Streptococcaceae
Regulator type: RNA regulatory element
Size: 2 genes in 1 operons
Method: comparative genomics reconstruction; positions are relative to the first gene's start codon

Regulated operons:
Operon SSA_1572-thrS
  Element: CTATAATGTTTTCTA... at -121 (score 64.3)
  SSA_1572: hypothetical protein
  thrS (SSA_1571): Threonyl-tRNA synthetase (EC 6.1.1.3)
